Organism: Homo sapiens

Ligands in cell-cell communication lists:
WNT2 (Protein Wnt-2): listed by CellCall (via LIANA), CellChatDB (via LIANA), CellChatDB v2, Cellinker (via LIANA), ICELLNET v2, LIANA consensus, OmniPath ligrecextra; WNT signalling; secreted signaling; KEGG: hsa04310; Wnt pathway; PMID 23209147, 24032637, 35303793
WNT3A (Protein Wnt-3a): listed by CellCall (via LIANA), CellChatDB (via LIANA), CellChatDB v2, Cellinker (via LIANA), ICELLNET v2, LIANA consensus, OmniPath ligrecextra; WNT signalling; secreted signaling; KEGG: hsa04310; Wnt pathway; PMID 23209147, 24032637, 35303793
WNT1 (Proto-oncogene Wnt-1): listed by CellCall (via LIANA), CellChatDB (via LIANA), CellChatDB v2, Cellinker (via LIANA), LIANA consensus, OmniPath ligrecextra; WNT signalling; secreted signaling; KEGG: hsa04310; PMID 23209147
WNT10A (Protein Wnt-10a): listed by CellCall (via LIANA), CellChatDB (via LIANA), CellChatDB v2, Cellinker (via LIANA), LIANA consensus, OmniPath ligrecextra; WNT signalling; secreted signaling; KEGG: hsa04310; PMID 23209147
WNT10B (Protein Wnt-10b): listed by CellCall (via LIANA), CellChatDB (via LIANA), CellChatDB v2, Cellinker (via LIANA), LIANA consensus, OmniPath ligrecextra; WNT signalling; secreted signaling; KEGG: hsa04310; PMID 23209147
WNT16 (Protein Wnt-16): listed by CellCall (via LIANA), CellChatDB (via LIANA), CellChatDB v2, Cellinker (via LIANA), LIANA consensus, OmniPath ligrecextra; WNT signalling; secreted signaling; KEGG: hsa04310; PMID 23209147
WNT2B (Protein Wnt-2b): listed by CellCall (via LIANA), CellChatDB (via LIANA), CellChatDB v2, Cellinker (via LIANA), LIANA consensus, OmniPath ligrecextra; WNT signalling; secreted signaling; KEGG: hsa04310; PMID 23209147
WNT3 (Proto-oncogene Wnt-3): listed by CellCall (via LIANA), CellChatDB (via LIANA), CellChatDB v2, Cellinker (via LIANA), LIANA consensus, OmniPath ligrecextra; WNT signalling; secreted signaling; KEGG: hsa04310; PMID 23209147
WNT4 (Protein Wnt-4): listed by CellCall (via LIANA), CellChatDB (via LIANA), CellChatDB v2, Cellinker (via LIANA), LIANA consensus, OmniPath ligrecextra; WNT signalling; secreted signaling; KEGG: hsa04310; PMID 23209147
WNT6 (Protein Wnt-6): listed by CellCall (via LIANA), CellChatDB (via LIANA), CellChatDB v2, Cellinker (via LIANA), LIANA consensus, OmniPath ligrecextra; WNT signalling; secreted signaling; KEGG: hsa04310; PMID 23209147
WNT7A (Protein Wnt-7a): listed by CellCall (via LIANA), CellChatDB (via LIANA), CellChatDB v2, Cellinker (via LIANA), LIANA consensus, OmniPath ligrecextra; WNT signalling; secreted signaling; KEGG: hsa04310; PMID 23209147
WNT7B (Protein Wnt-7b): listed by CellCall (via LIANA), CellChatDB (via LIANA), CellChatDB v2, Cellinker (via LIANA), LIANA consensus, OmniPath ligrecextra; WNT signalling; secreted signaling; KEGG: hsa04310; PMID 23209147
WNT8A (Protein Wnt-8a): listed by CellCall (via LIANA), CellChatDB (via LIANA), CellChatDB v2, Cellinker (via LIANA), LIANA consensus, OmniPath ligrecextra; WNT signalling; secreted signaling; KEGG: hsa04310; PMID 23209147
WNT8B (Protein Wnt-8b): listed by CellCall (via LIANA), CellChatDB (via LIANA), CellChatDB v2, Cellinker (via LIANA), LIANA consensus, OmniPath ligrecextra; WNT signalling; secreted signaling; KEGG: hsa04310; PMID 23209147
WNT9A (Protein Wnt-9a): listed by CellCall (via LIANA), CellChatDB (via LIANA), CellChatDB v2, Cellinker (via LIANA), LIANA consensus, OmniPath ligrecextra; WNT signalling; secreted signaling; KEGG: hsa04310; PMID 23209147
WNT9B (Protein Wnt-9b): listed by CellCall (via LIANA), CellChatDB (via LIANA), CellChatDB v2, Cellinker (via LIANA), LIANA consensus, OmniPath ligrecextra; WNT signalling; secreted signaling; KEGG: hsa04310; PMID 23209147
WNT5B (Protein Wnt-5b): listed by ICELLNET (via LIANA), LIANA consensus
APCDD1 (Protein APCDD1): listed by OmniPath ligrecextra; inhibition
BAMBI (BMP and activin membrane-bound inhibitor homolog): listed by OmniPath ligrecextra; stimulation
RNF43 (E3 ubiquitin-protein ligase RNF43): listed by OmniPath ligrecextra; inhibition
WNT5A (Protein Wnt-5a): listed by ICELLNET v2; Wnt pathway; PMID 24032637, 35303793
ZNRF3 (E3 ubiquitin-protein ligase ZNRF3): listed by OmniPath ligrecextra; inhibition

Receptor: FZD3+LRP6